Short-chain fatty acids as modulators of redox signaling in health and disease
Short-chain fatty acids as modulators of redox signaling in health and disease. Carmen González-Bosch, et al. Redox Biol. 2021 Nov;47:102165. PMC8577496, F3

Schematic illustrating the mechanisms underlying modulation of the Keap1-Nrf2 defense pathway by butyrate: HDAC inhibition, Nrf2 nuclear translocation. AMPK: AMP-activated protein kinase; ARE: antioxidant response element; GPR109A: G-protein-coupled receptor; FFAR2/3: free fatty acids receptor 2/3; H3K9ac histone H3 acetylated in lysine 9: HDAC: histone deacetylase; HO-1: heme oxygenase 1; Nrf2: nuclear erythroid 2-related factor 2; NQO1: NAD(P)H: quinone oxidoreductase-1; ROS: reactive oxygen species.

Automatic matches of the figure's words to Mus musculus gene names (unchecked): Ffar3, Ffar2, 106821731
